monomethyl succinate
Salmo salar, Comparative Toxicogenomics Database, MeSH C041105

Effects on cell and tissue processes:
- [Dichlorodiphenyl Dichloroethylene affects regulation of cellular amino acid metabolic process] which results in increased abundance of monomethyl succinate, in Hepatocytes, Cells, Cultured (PMID 29148584)
